The Vesicle Fusion-based Bionic K+ Porin (VFBP) Family (TC 1.D.280)

Transporter Classification Database family. Class 1: Channels/Pores; subclass 1.D: Non-Ribosomally Synthesized Channels.

The Vesicle Fusion-based Bionic K+ Porin (VFBP) Family

The transport of K+ across the cell membrane is of vital importance in many important biological activities, including cardiac contraction, muscle contraction, hormone secretion, and changes in neuronal excitability. For cardiac contraction, K+ channels play an important role in the formation of resting potential, automatic generation of excitation, excitation conduction, and final contraction of cardiomyocytes. Specifically, K+ channels are membrane proteins in the cell membrane that catalyze K+ ions transport across the cardiomyocyte membrane to form the potential difference of outward potassium current and maintain the resting membrane potential. In concert with other ion channels, K+ channels can balance the electrophysiological process of the entire excitation–contraction coupling of cardiomyocytes and regulate electrical excitability in the heart. The dysfunction of the K+ channel can lead to the disturbance of potassium current in heart cells, which can lead to cardiac electrophysiological disorders, and eventually produce related cardiovascular diseases such as long QT syndrome, heart failure, and arrhythmia. Therefore, the regulation of K+ channel activity and function has important significance in heart health and disease (Shen et al. 2024).

The VFBPs are composed of bionic porin wrapped in large unilamellar vesicles (LUVs), which are similar to the barrel structure of porin, with an inner diameter of 1.5 nm. The VFBP can spontaneously insert into the cell membrane during membrane fusion to form transmembrane ion channels, leading to the transport of K+ ions on the cell membrane. Molecular dynamics (MD) studies have shown that the negative charge provided by the carboxyl group modified on the VFBP port reduces the energy barrier of K+ ions across channels and can promote K+ ion transport at a rate of 108 per second, which is comparable to the natural ion channels (Shen et al. 2024).

Bionic porins are created by sonication-assisted cutting of long carbon nanotubes synthesized by chemical vapor deposition (CVD). Transmission electron microscopy (TEM) images of bionic porin indicate that the mean inner diameter of bionic porins is 1.5 nm, and the length locates in the range of 5–15 nm. The inner diameter of 1.5 nm can ensure the passage of hydrated K+ ions, and the length of about 10 nm enables its capability to be inserted on the lipid bilayer across the membrane (Shen et al. 2024).